AVEN (Homo sapiens): relations recorded in Comparative Toxicogenomics Database
Pathway Commons computed the links between genes from records about chemicals. Many just mean that two genes share a chemical or a treatment in the cited papers.

AVEN has its expression controlled by TGFB1 [PMID 30165855].
AVEN has its state changed by AQP7 [PMID 11972053, 32406909]; AQP9 [PMID 11972053, 19341753, 32406909]; AS3MT [PMID 28537708, 32406909]; CTSL [PMID 23968587, 32406909]; GSTO1 [PMID 16930657, 32406909]; OGA; PNP [PMID 12928150, 19248796, 32406909]; SLCO1B1 [PMID 16479312, 32406909].
AVEN is affected by 17beta-estradiol [PMID 30165855]; 2,3,7,8-tetrachlorodibenzodioxine [PMID 15328365, 19684285]; 5-fluorouracil [PMID 16510598, 16709241]; CGP 52608 [PMID 28238834]; FR900359 [PMID 37730182]; all-trans-retinoic acid [PMID 33167477]; arsenite(3-) [PMID 32406909]; belinostat [PMID 27188386]; benzo[a]pyrene [PMID 20064835, 21715664, 27901495]; benzo[a]pyrene diol epoxide I [PMID 26238291]; cadmium atom [PMID 35301059]; caffeine [PMID 35688186]; cyclosporin A [PMID 20106945, 25562108, 27989131]; entinostat [PMID 27188386]; enzyme inhibitor [PMID 23301498]; formaldehyde [PMID 23649840]; lead(0) [PMID 28903495]; metformin [PMID 29309887]; paclitaxel [PMID 29309887]; phenobarbital [PMID 19159669]; temozolomide [PMID 31758290]; thapsigargin [PMID 29453283]; valproic acid [PMID 23179753, 24935251, 25979313, 27188386, 28001369, 29154799]; vorinostat [PMID 27188386].
AVEN is in a complex with G3BP1; RORA.